2,4,6-trinitrotoluene degradation (part 2 of 2)

Organisms with evidence: Arabidopsis thaliana
Source: PlantCyc 17.0

Steps (part 2 of 2):
10. UDP-α-D-glucose + 4-hydroxylamino-2,6-dinitrotoluene => 4-hydroxylamino-2,6-dinitrotoluene 3C-glucoside + UDP + H2O (EC 2.4.1; RXN-9749)
   enzyme: UDP-glucosyl transferase [Arabidopsis thaliana], encoded by UGT73B4 (AT2G15490), UGT73B5 (AT2G15480)
   enzyme: UDP-glucosyl transferase [Arabidopsis thaliana], encoded by AT1G05680; evidence: PMID 20798329, 18702669. Note: The UGT74E2 enzyme is a member of the group L class of glycosyltransferases found in Arabidopsis. Two other members of this family have been shown to conjugate glucose to phytohormones. UGT74E2 was tested against a number of different hormones, including indole-3-acetate and 2-cis-abscisate, but it showed a strong preference for the auxin indole-3-butyrate (IBA) based on in vitro assays. Furthermore, levels of IBA and indole-3-butyryl-glucose were up-regulated in plants over-expressing this enzyme demonstrating an endogenous role for UGT74E2 in IBA metabolism. The transcript and protein levels for this enzyme are significantly elevated in response to hydrogen peroxide, suggesting that this enzyme may play a role in mediating crosstalk between ROS (reactive oxygen species) and auxin signaling pathways in plants. Plants over-expressing UGT74E2 have increased tolerance to several stresses including elevated levels of NaCl and drought. These plants also have hypersensitivity to 2-cis-abscisate in assays of seed germination and early seedling development. UGT74E2 has also been shown to be active against several metabolites produced from the breakdown of the synthetic pollutant and explosive 4-amino-2,6-dinitrotoluene (TNT). Although this does not represent an endogenous activity of the enzyme, it does suggest that UGT74E2 and other glycosyltransferases could play a role in the phytoremediation of dangerous substances.
   enzyme: UDP-glucosyl transferase [Arabidopsis thaliana], encoded by UGT73C1 (AT2G36750); evidence: PMID 15342621. Note: The UDP glycosyltransferase (UGT) encoded by the Arabidopsis UGT73C1 catalyzes the formation of O-glucosides. The activity of enzyme was tested on a variety of cytokinins. Two interesting characteristics emerged from that study: i) in contrast to cytokinin-O-glycosyltransferases from other species [PMID 11331778, 12644686], recombinant Arabidopsis UGT73C1 catalyzes the glucosylation of both trans- and cis-zeatin (albeit with much lesser efficiency that UGT85A1); and ii) unlike UGT85A1, the activity of which was abolished by the 9-N-glucosylation of dihydrozeatin, UGT73C1 catalyzes the O-glucosylation of dihydrozeatin-9-N-glc better than other cytokinins, implying that, for this enzyme, glucosylation at one site of the cytokinin improves secondary glucosylations.
   enzyme: UDP-glucosyl transferase [Arabidopsis thaliana], encoded by UGT73B2 (AT4G34135); evidence: PMID 14697269. Note: The cDNA encoding a flavonol 3-O-glucosyltransferase (AtGT-1) was isolated from Arabidopsis thaliana. Its molecular function of attaching glucose to the 3-O-position of the C-ring was confirmed as recombinant protein expressed in E. coli. However, although the enzyme preferred to glucosylate the 3-O-position of flavonols such as kaempferol, quercetin and isorhamnetin, flavonoids missing the 3-hydroxyl group such as the flavanones eriodictyol and naringenin or the flavones luteolin and apigenin were glucosylated with high efficiency at the 7-O-position of the A-ring. In contrary to the reported substrate specificity of this enzyme another author reported the characterization of an enzyme encoded by the same locus (At4g34135) that has been specific for the 7-O-position (A-ring) of flavonols, flavanones and flavones but also had a lower affinity to glucosylate the 3-O-position (C-ring) of kaempferol and quercetin, eventually also forming the flavonol 3,5-diglucosides. The reversed position preference of the two reported enzymes originating from the same locus remains to be validated but may reflect the low substrate specificity of that glucosyltransferase (UGT73B2). Additional information: The Arabidopsis locus At4g34135 consists of two splice variants (At4g34135.1 and At4g34135.2)
   enzyme: UDP-glucosyl transferase [Arabidopsis thaliana], encoded by UGT73C6 (AT2G36790); evidence: PMID 12900416. Note: Using a functional genomics approach to identify candidate genes in mutant lines of Arabidopsis lacking the commonly found flavonol-3-O-rhamnoside-7-O-rhamnosides, the cDNA encoding UDP-glucose:flavonol-3-O-glycoside-7-O-glucosyltransferase (UGT73C6) was isolated from Arabidopsis thaliana. Its molecular function of attaching a glucosyl residue to the 7-O-position of the flavonols kaempferol, quercetin and their 3-O-glycoside derivatives was confirmed by expressing and characterizing the recombinant protein in E. coli. UGT73C6 expressed a 10 time higher specific activity towards kaempferol/quercetin 3-O-rhamnoside in comparison to the corresponding aglycones. The glycosylation pattern obtained from UGT78D1 mutants and the preference of the 7-O-glucosyltransferase (UGT73C6) for glycosides indicates that the 7-O-glucosylation is the second step in forming the predominant flavonol diglycosides (flavonol 3-O-rhamnoside-7-O-rhamnoside, flavonol 3-O-rhamnoside-7-O-glucoside) present in Arabidopsis.
   follows step 2
11. UDP-α-D-glucose + 4-hydroxylamino-2,6-dinitrotoluene => 4-hydroxylamino-2,6-dinitrotoluene-O-glucoside + UDP + H+ (EC 2.4.1; RXN-9748)
   enzyme: UDP-glucosyl transferase [Arabidopsis thaliana], encoded by UGT73B4 (AT2G15490), UGT73B5 (AT2G15480)
   enzyme: UDP-glucosyl transferase [Arabidopsis thaliana], encoded by AT1G05680; evidence: PMID 20798329, 18702669. Note: The UGT74E2 enzyme is a member of the group L class of glycosyltransferases found in Arabidopsis. Two other members of this family have been shown to conjugate glucose to phytohormones. UGT74E2 was tested against a number of different hormones, including indole-3-acetate and 2-cis-abscisate, but it showed a strong preference for the auxin indole-3-butyrate (IBA) based on in vitro assays. Furthermore, levels of IBA and indole-3-butyryl-glucose were up-regulated in plants over-expressing this enzyme demonstrating an endogenous role for UGT74E2 in IBA metabolism. The transcript and protein levels for this enzyme are significantly elevated in response to hydrogen peroxide, suggesting that this enzyme may play a role in mediating crosstalk between ROS (reactive oxygen species) and auxin signaling pathways in plants. Plants over-expressing UGT74E2 have increased tolerance to several stresses including elevated levels of NaCl and drought. These plants also have hypersensitivity to 2-cis-abscisate in assays of seed germination and early seedling development. UGT74E2 has also been shown to be active against several metabolites produced from the breakdown of the synthetic pollutant and explosive 4-amino-2,6-dinitrotoluene (TNT). Although this does not represent an endogenous activity of the enzyme, it does suggest that UGT74E2 and other glycosyltransferases could play a role in the phytoremediation of dangerous substances.
   enzyme: UDP-glucosyl transferase [Arabidopsis thaliana], encoded by UGT73C1 (AT2G36750); evidence: PMID 15342621. Note: The UDP glycosyltransferase (UGT) encoded by the Arabidopsis UGT73C1 catalyzes the formation of O-glucosides. The activity of enzyme was tested on a variety of cytokinins. Two interesting characteristics emerged from that study: i) in contrast to cytokinin-O-glycosyltransferases from other species [PMID 11331778, 12644686], recombinant Arabidopsis UGT73C1 catalyzes the glucosylation of both trans- and cis-zeatin (albeit with much lesser efficiency that UGT85A1); and ii) unlike UGT85A1, the activity of which was abolished by the 9-N-glucosylation of dihydrozeatin, UGT73C1 catalyzes the O-glucosylation of dihydrozeatin-9-N-glc better than other cytokinins, implying that, for this enzyme, glucosylation at one site of the cytokinin improves secondary glucosylations.
   enzyme: UDP-glucosyl transferase [Arabidopsis thaliana], encoded by UGT73B2 (AT4G34135); evidence: PMID 14697269. Note: The cDNA encoding a flavonol 3-O-glucosyltransferase (AtGT-1) was isolated from Arabidopsis thaliana. Its molecular function of attaching glucose to the 3-O-position of the C-ring was confirmed as recombinant protein expressed in E. coli. However, although the enzyme preferred to glucosylate the 3-O-position of flavonols such as kaempferol, quercetin and isorhamnetin, flavonoids missing the 3-hydroxyl group such as the flavanones eriodictyol and naringenin or the flavones luteolin and apigenin were glucosylated with high efficiency at the 7-O-position of the A-ring. In contrary to the reported substrate specificity of this enzyme another author reported the characterization of an enzyme encoded by the same locus (At4g34135) that has been specific for the 7-O-position (A-ring) of flavonols, flavanones and flavones but also had a lower affinity to glucosylate the 3-O-position (C-ring) of kaempferol and quercetin, eventually also forming the flavonol 3,5-diglucosides. The reversed position preference of the two reported enzymes originating from the same locus remains to be validated but may reflect the low substrate specificity of that glucosyltransferase (UGT73B2). Additional information: The Arabidopsis locus At4g34135 consists of two splice variants (At4g34135.1 and At4g34135.2)
   enzyme: UDP-glucosyl transferase [Arabidopsis thaliana], encoded by UGT73C6 (AT2G36790); evidence: PMID 12900416. Note: Using a functional genomics approach to identify candidate genes in mutant lines of Arabidopsis lacking the commonly found flavonol-3-O-rhamnoside-7-O-rhamnosides, the cDNA encoding UDP-glucose:flavonol-3-O-glycoside-7-O-glucosyltransferase (UGT73C6) was isolated from Arabidopsis thaliana. Its molecular function of attaching a glucosyl residue to the 7-O-position of the flavonols kaempferol, quercetin and their 3-O-glycoside derivatives was confirmed by expressing and characterizing the recombinant protein in E. coli. UGT73C6 expressed a 10 time higher specific activity towards kaempferol/quercetin 3-O-rhamnoside in comparison to the corresponding aglycones. The glycosylation pattern obtained from UGT78D1 mutants and the preference of the 7-O-glucosyltransferase (UGT73C6) for glycosides indicates that the 7-O-glucosylation is the second step in forming the predominant flavonol diglycosides (flavonol 3-O-rhamnoside-7-O-rhamnoside, flavonol 3-O-rhamnoside-7-O-glucoside) present in Arabidopsis.
   follows step 2
12. UDP-α-D-glucose + 2-hydroxylamino-4,6-dinitrotoluene => 2-hydroxylamino-4,6-dinitrotoluene-O-glucoside + UDP + H+ (EC 2.4.1; RXN-9743)
   enzyme: UDP-glucosyl transferase [Arabidopsis thaliana], encoded by UGT73B4 (AT2G15490), UGT73B5 (AT2G15480)
   enzyme: UDP-glucosyl transferase [Arabidopsis thaliana], encoded by AT1G05680; evidence: PMID 20798329, 18702669. Note: The UGT74E2 enzyme is a member of the group L class of glycosyltransferases found in Arabidopsis. Two other members of this family have been shown to conjugate glucose to phytohormones. UGT74E2 was tested against a number of different hormones, including indole-3-acetate and 2-cis-abscisate, but it showed a strong preference for the auxin indole-3-butyrate (IBA) based on in vitro assays. Furthermore, levels of IBA and indole-3-butyryl-glucose were up-regulated in plants over-expressing this enzyme demonstrating an endogenous role for UGT74E2 in IBA metabolism. The transcript and protein levels for this enzyme are significantly elevated in response to hydrogen peroxide, suggesting that this enzyme may play a role in mediating crosstalk between ROS (reactive oxygen species) and auxin signaling pathways in plants. Plants over-expressing UGT74E2 have increased tolerance to several stresses including elevated levels of NaCl and drought. These plants also have hypersensitivity to 2-cis-abscisate in assays of seed germination and early seedling development. UGT74E2 has also been shown to be active against several metabolites produced from the breakdown of the synthetic pollutant and explosive 4-amino-2,6-dinitrotoluene (TNT). Although this does not represent an endogenous activity of the enzyme, it does suggest that UGT74E2 and other glycosyltransferases could play a role in the phytoremediation of dangerous substances.
   enzyme: UDP-glucosyl transferase [Arabidopsis thaliana], encoded by UGT73C1 (AT2G36750); evidence: PMID 15342621. Note: The UDP glycosyltransferase (UGT) encoded by the Arabidopsis UGT73C1 catalyzes the formation of O-glucosides. The activity of enzyme was tested on a variety of cytokinins. Two interesting characteristics emerged from that study: i) in contrast to cytokinin-O-glycosyltransferases from other species [PMID 11331778, 12644686], recombinant Arabidopsis UGT73C1 catalyzes the glucosylation of both trans- and cis-zeatin (albeit with much lesser efficiency that UGT85A1); and ii) unlike UGT85A1, the activity of which was abolished by the 9-N-glucosylation of dihydrozeatin, UGT73C1 catalyzes the O-glucosylation of dihydrozeatin-9-N-glc better than other cytokinins, implying that, for this enzyme, glucosylation at one site of the cytokinin improves secondary glucosylations.
   enzyme: UDP-glucosyl transferase [Arabidopsis thaliana], encoded by UGT73C6 (AT2G36790); evidence: PMID 12900416. Note: Using a functional genomics approach to identify candidate genes in mutant lines of Arabidopsis lacking the commonly found flavonol-3-O-rhamnoside-7-O-rhamnosides, the cDNA encoding UDP-glucose:flavonol-3-O-glycoside-7-O-glucosyltransferase (UGT73C6) was isolated from Arabidopsis thaliana. Its molecular function of attaching a glucosyl residue to the 7-O-position of the flavonols kaempferol, quercetin and their 3-O-glycoside derivatives was confirmed by expressing and characterizing the recombinant protein in E. coli. UGT73C6 expressed a 10 time higher specific activity towards kaempferol/quercetin 3-O-rhamnoside in comparison to the corresponding aglycones. The glycosylation pattern obtained from UGT78D1 mutants and the preference of the 7-O-glucosyltransferase (UGT73C6) for glycosides indicates that the 7-O-glucosylation is the second step in forming the predominant flavonol diglycosides (flavonol 3-O-rhamnoside-7-O-rhamnoside, flavonol 3-O-rhamnoside-7-O-glucoside) present in Arabidopsis.
   follows step 6

Genes (6): UGT73B4, AT1G05680, UGT73C1, UGT73B2, UGT73C6, UGT73B5
